Gene list: Periodic genes peaking at 50 to 59% of the cell cycle
Species: Schizosaccharomyces pombe
Database: Cyclebase 3.0 (Santos et al. 2015, PMID:25378319)
Description: Peak time is given as a percentage of the cycle, counted from cell division.
Parent terms: is a Cell-cycle periodic genes (top 500 by Cyclebase rank)

Genes (38):
- slr1 (RNA-binding protein): (rank 297, peak 56%)
- SPOM_SPBP23A10.11C (circularly permuted 1,3-beta-glucanase): (rank 467, peak 53%)
- asl1 (O-glucosyl hydrolase Asl1): (rank 71, peak 53%)
- nup61 (nucleoporin Nup61): (rank 242, peak 53%)
- trm732 (tRNA methylation protein): (rank 133, peak 54%)
- pim1 (RCC1 family Ran GEF): (rank 172, peak 50%)
- rrb1 (WD repeat-containing protein Rrb1): (rank 432, peak 57%)
- bud20 (zinc finger ribosome biogenesis protein): (rank 334, peak 55%)
- nmd3 (export adaptor Nmd3): (rank 254, peak 50%)
- ggc1 (guanine nucleotide transporter): (rank 483, peak 54%)
- rrp3 (ATP-dependent RNA helicase Rrp3): (rank 364, peak 52%)
- nob1 (ribosome biogenesis protein Nob1): (rank 470, peak 51%)
- SPOM_SPAPB24D3.07C (uncharacterized protein): (rank 176, peak 50%)
- gmh2 (alpha-1,2-galactosyltransferase Gmh2): (rank 304, peak 51%)
- zds1 (zds family phosphatase type A regulator Zds1): (rank 447, peak 55%)
- dip1 (endocytosis protein Dip1): (rank 188, peak 59%)
- ice2 (family protein ICE2): (rank 430, peak 54%)
- dhx37 (ATP-dependent RNA helicase Dhr1): (rank 382, peak 53%)
- SPOM_SPAC27D7.11C (But2 family protein): (rank 215, peak 52%)
- knh3 (protein knh3): (rank 112, peak 53%)
- set5 (histone lysine methyltransferase Set5): (rank 251, peak 55%)
- top2 (DNA topoisomerase II): (rank 223, peak 58%)
- pho1 (extracellular acid phosphatase Pho1): (rank 197, peak 50%)
- cfh1 (chitin synthase regulatory factor-like Chr3): (rank 201, peak 52%)
- plb2 (phospholipase): (rank 306, peak 59%)
- ctr4 (Cu(2+) transporter complex subunit Ctr4): (rank 481, peak 57%)
- dph7 (WD repeat-containing protein): (rank 274, peak 58%)
- ppk1 (serine/threonine protein kinase Ppk1): (rank 196, peak 50%)
- imp4 (U3 snoRNP-associated protein Imp4): (rank 375, peak 51%)
- git3 (G-protein-coupled receptor Git3): (rank 372, peak 55%)
- gpa2 (heterotrimeric G protein alpha-2 subunit Gpa2): (rank 352, peak 59%)
- bgl2 (glucan beta-glucosidase Bgl2): (rank 140, peak 52%)
- bfr1 (plasma membrane brefeldin A efflux transporter Bfr1): (rank 224, peak 52%)
- rga2 (putative Rho-type GTPase-activating protein Rga2): (rank 480, peak 53%)
- mpf2 (meiotic pumilio family RNA-binding protein Mpf2): (rank 434, peak 58%)
- spa2 (GTPase-activating protein): (rank 148, peak 52%)
- ibp1 (Cdc25 family phosphatase Ibp1): (rank 209, peak 59%)
- gms1 (Golgi UDP-galactose transmembrane transporter Gms1): (rank 386, peak 50%)
